Relations of Homo sapiens 3,5-diiodo-L-tyrosinate(1-) in HumanCyc, through Pathway Commons
These relations were computed from reaction records, so a cited paper may support only one of the underlying steps.

3,5-diiodo-L-tyrosinate(1-) is produced from 3-iodo-L-tyrosine zwitterion; iodide [PMID 67547].
3,5-diiodo-L-tyrosinate(1-) is used to produce L-tyrosine zwitterion [PMID 16910871]; iodide [PMID 16910871].